Positive and negative regulators of the retrograde pathway
Mitochondrial Signaling: Forwards, Backwards, and In Between. Sean P. Whelan, et al. Oxid Med Cell Longev. 2013;2013:351613. PMC3681274, F2

Positive and negative regulators of the retrograde pathway. The retrograde pathway is constitutively inhibited by Mks1p as well as TOR1/2p/Lst8p which hyperphosphorylates (P) the Rtg1/3p heterodimer. Bmh1/2p stabilizes the phosphorylated Mks1p contributing to its activity and preventing its degradation. Mitochondrial stress activates Rtg2p which dephosphorylates Mks1p. Mks1p then dissociates from Bmh1/2p and is degraded by Grr1p. Rtg2p also inhibits the inhibitory factor Lst8p. Additionally, Lst8p is part of the TOR1/2p complex and is also controlled by canonical regulators of TOR. The disinhibition of the Rtg1/3p heterodimer allows dephosphorylation and translocation to the nucleus where it activates the RTG genes. The prototypical RTG gene CIT2 encodes peroxisomal citrate synthase (CIT2) which converts Acetyl-CoA and oxaloacetic acid (OAA) to citrate. This contributes nitrogen to the TCA cycle in order to maintain an adequate supply of α-ketoglutarate. Ultimately, this leads to production of glutamate which is the ultimate source of biosynthetic reactions in yeast. The plasma membrane amino acid sensor SPS inhibits Rtg2p in a negative feedback mechanism in the presence of excess glutamate.
